MNXR198145: L-arabinitol:NAD+ 4-oxidoreductase (L-xylulose-forming)

Reaction: NADH + Lyxulose + H(+) = L-arabinitol + NAD(+)
Mass and charge balanced.
Compounds:
- NADH (MNXM10; chebi:57945), C21H27N7O14P2, charge -2, SMILES NC(=O)C1=CN([C@@H]2O[C@H](COP(=O)([O-])OP(=O)([O-])OC[C@H]3O[C@@H](N4C=NC5=C4N=CN=C5N)[C@H](O)[C@@H]3O)[C@@H](O)[C@H]2O)C=CC1
- Lyxulose (MNXM1371094; chebi:165240), C5H10O5, charge 0, SMILES OCC1(O)OC[C@H](O)[C@H]1O
- H(+) (MNXM1; mnx:PROTON), H, charge 1, SMILES [H+]
- L-arabinitol (MNXM740330; chebi:18403), C5H12O5, charge 0, SMILES OC[C@H](O)C(O)[C@@H](O)CO
- NAD(+) (MNXM8; chebi:57540), C21H26N7O14P2, charge -1, SMILES NC(=O)C1=CC=C[N+]([C@@H]2O[C@H](COP(=O)([O-])OP(=O)([O-])OC[C@H]3O[C@@H](N4C=NC5=C4N=CN=C5N)[C@H](O)[C@@H]3O)[C@@H](O)[C@H]2O)=C1
EC numbers: 1.1.1.12 (L-arabinitol 4-dehydrogenase)

The same reaction in each source database:
- KEGG R01903 (L-arabinitol:NAD+ 4-oxidoreductase (L-xylulose-forming)): L-Arabitol + NAD+ <=> L-Xylulose + NADH + H+
- ModelSEED rxn01391 (L-arabinitol:NAD+ 4-oxidoreductase (L-xylulose-forming); L-Arabitol:NAD+ 4-oxidoreductase (L-xylulose-forming); L-arabinitol 4-dehydrogenase; L-arabitol dehydrogenase; R01903; pentitol-DPN dehydrogenase): NAD + L-Lyxitol = NADH + H+ + L-Lyxulose
